HrcA - Streptomycetaceae
Streptomycetaceae, RegPrecise 3

Biological process: Heat shock response
Effector: Heat shock
Regulator family: HrcA
Regulator type: Transcription factor
Regulation mode: repressor
Genomes: Streptomyces coelicolor A3(2) (6 genes); Streptomyces avermitilis MA-4680 (6 genes); Streptomyces griseus subsp. griseus NBRC 13350 (6 genes); Streptomyces scabiei 87.22 (6 genes)
Most common sites: TTGGCACTCCGCTTGACCGAGTGCTAA, TTAGCACTCTGAAGGTGAGAGTGACAA, TTAGCACTCATCGAGTGAGAGTGCCAG, CTGGCACTCGCGAGCCATGAGTGCCAG, CTTGCACTCGACCATGCCGAGTGCTAA, CTGGCACTCCCCACTGGAGAGTGCCAA

Regulated gene orthologs, most conserved first:
- hrcA (Heat shock response transcriptional regulator HrcA, HrcA family): 4 of 4 genomes (SCO2555, SAV_5569, SGR_4993, SCAB_61551)
- dnaJ (Chaperone protein DnaJ): 4 of 4 genomes (SCO2554, SAV_5570, SGR_4994, SCAB_61561)
- groL2 (Heat shock protein 60 family chaperone GroEL): 4 of 4 genomes (SCO4296, SAV_3931, SGR_3225, SCAB_50441)
- groS (Heat shock protein 60 family co-chaperone GroES): 4 of 4 genomes (SCO4761, SAV_4991, SGR_2770, SCAB_36301)
- groL (Heat shock protein 60 family chaperone GroEL): 4 of 4 genomes (SCO4762, SAV_4992, SGR_2769, SCAB_36291)
- COG2331 (Conserved hypothetical protein): 4 of 4 genomes (SCO3187, SAV_3678, SGR_4291, SCAB_53081)
